# L-alpha-Acetyl-N-normethadol <=> L-alpha-Acetyl-N,N-dinormethadol
KEGG reaction R08342

## Equation
L-alpha-Acetyl-N-normethadol <=> L-alpha-Acetyl-N,N-dinormethadol

## Compounds
- L-alpha-Acetyl-N-normethadol (C16661, C22H29NO2)
- L-alpha-Acetyl-N,N-dinormethadol (C16662, C21H27NO2)

## Substrate-product pairs
- L-alpha-Acetyl-N-normethadol / L-alpha-Acetyl-N,N-dinormethadol (RC00190)

## Pathways
- Drug metabolism - cytochrome P450 (map00982)

## Enzymes
- (EC 1.14.14.-)

## Orthologs
- cytochrome P450 family 3 subfamily A4 (CYP3A4, K17689): human CYP3A4

## Comment
- CYP3A4: N-demethylation
- incomplete reaction
